MNXR195251: reaction in the MetaNetX namespace

Reaction: ORF3 protein + Methyltransferase = ORF3 protein-Methyltransferase complex
Not balanced or not checked.
Compounds:
- ORF3 protein (MNXM1137526; sabiorkM:32326)
- Methyltransferase (MNXM1137532; sabiorkM:32332)
- ORF3 protein-Methyltransferase complex (MNXM1137531; sabiorkM:32331)
EC numbers: 2.1.1

The same reaction in each source database:
- SABIO-RK 15881: ORF3 protein + Methyltransferase = ORF3 protein-Methyltransferase complex
